CHASERR (Homo sapiens): relations recorded in Comparative Toxicogenomics Database
This database curates links between chemicals and genes. Its gene-to-gene pairs are inferred by rule, often only because both genes are linked to the same chemical, so the cited papers may not show a direct effect.

CHASERR has its state changed by AQP7 [PMID 11972053, 32406909]; AQP9 [PMID 11972053, 19341753, 32406909]; AS3MT [PMID 28537708, 32406909]; CTSL [PMID 23968587, 32406909]; GSTO1 [PMID 16930657, 32406909]; PNP [PMID 12928150, 19248796, 32406909]; SLCO1B1 [PMID 16479312, 32406909].
CHASERR is affected by Lactic Acid [PMID 30851411]; arsenite(3-) [PMID 32406909]; cisplatin [PMID 27392435, 27594783]; dicrotophos [PMID 28302478]; ethanol [PMID 28986285]; perfluorononanoic acid [PMID 32588087]; rotenone [PMID 29955902]; valproic acid [PMID 26272509, 28001369, 29154799].
CHASERR is in a complex with G3BP1.